Pathway: AMP biosynthesis via salvage pathway
Organism: Buchnera aphidicola subsp. Acyrthosiphon pisum (strain Tuc7)

Class: Purine metabolism

Sub-pathway: AMP from ADP
Step 1 of 1: Adenylate kinase, gene adk (BUAPTUC7_478), UniProt B8D813, EC 2.7.4.3
  AMP + ATP = 2 ADP [RHEA:12973]
  Location: Cytoplasm
  Function: Catalyzes the reversible transfer of the terminal phosphate group between ATP and AMP. Plays an important role in cellular energy homeostasis and in adenine nucleotide metabolism.
  Evidence for the pathway: by sequence model
